RHEA:53196: testosterone + reduced [NADPH--hemoprotein reductase] + O2 = 16alpha,17beta-dihydroxyandrost-4-en-3-one + oxidized [NADPH--hemoprotein reductase] + H2O + H(+)

Left side:
- testosterone: CHEBI:17347; formula C19H28O2, charge 0; SMILES C[C@]12CC[C@H]3[C@@H](CCC4=CC(=O)CC[C@@]43C)[C@@H]1CC[C@@H]2O
- reduced [NADPH--hemoprotein reductase]: GENERIC:11964; reactive part FMNH2 (CHEBI:57618)
- O2 [dioxygen]: CHEBI:15379; formula O2, charge 0; SMILES O=O
Right side:
- 16alpha,17beta-dihydroxyandrost-4-en-3-one [16α-hydroxytestosterone]: CHEBI:34172; formula C19H28O3, charge 0; SMILES C[C@]12CC[C@H]3[C@@H](CCC4=CC(=O)CC[C@@]43C)[C@@H]1C[C@@H](O)[C@@H]2O
- oxidized [NADPH--hemoprotein reductase]: GENERIC:11965; reactive part FMN (CHEBI:58210)
- H2O [water]: CHEBI:15377; formula H2O, charge 0; SMILES O
- H(+) [hydron]: CHEBI:15378; formula H, charge 1; SMILES [H+]
Reaction SMILES (left to right): [H][C@@]12CCC3=CC(=O)CC[C@]3(C)[C@@]1([H])CC[C@]1(C)[C@@H](O)CC[C@@]21[H].CC1=C(C)C=C2C(=C1)NC1=C(NC(=O)NC1=O)N2C[C@H](O)[C@H](O)[C@H](O)COP(=O)([O-])[O-].O=O>>[H][C@@]12CCC3=CC(=O)CC[C@]3(C)[C@@]1([H])CC[C@]1(C)[C@@H](O)[C@H](O)C[C@@]21[H].CC1=C(C)C=C2C(=C1)/N=C1/C(=O)[N-]C(=O)N=C1N2C[C@H](O)[C@H](O)[C@H](O)COP(=O)([O-])[O-].[H]O[H].[H+]
Status: approved, chemically balanced.
Gene Ontology function: GO:0008390 testosterone 16-alpha-hydroxylase activity

Enzymes curated in Swiss-Prot (2 proteins, 2 organisms):
- Homo sapiens (Human): CYP2B6, Cytochrome P450 2B6 (P20813; physiological direction left-to-right; experimental; PMID:21289075)
- Rattus norvegicus (Rat): Cyp2c11, Cytochrome P450 2C11 (P08683; physiological direction left-to-right; experimental; PMID:2434473)

Literature: PMID:21289075, PMID:2434473
